Relations of Homo sapiens ENO4 in Comparative Toxicogenomics Database, through Pathway Commons

ENO4 is affected by 2-palmitoylglycerol [PMID 37199045]; BKM120 [PMID 36139627]; cisplatin [PMID 27392435]; sotorasib [PMID 36139627]; trametinib [PMID 36139627].